Experimental Pharmacological Management of Psoriasis
Experimental Pharmacological Management of Psoriasis. Elena Campione, et al. J Exp Pharmacol. 2021;13:725-737. PMC8323855, F2

Summary of drugs under investigation or with preliminary efficacy in psoriasis disease (red), and drugs with no data reporting efficacy (orange). A) The JAK inhibitor blocks the JAK-STAT pathway signaling in Th17 cells. Specifically, deucravacitinib inhibits TYK2. B) Tapinarof, an AhR agonist, reduces IL-17 and IL-22 in both Th17 cells and keratinocytes. C) Spesolimab and imsidolimab inhibit IL-36R. D) Imo-8400 inhibits TLR-7/8/9. E) BAY1834345, ND2110 and ND2158 inhibit IRAK4. F) Piclidenoson inhibits A3AR in keratinocytes. G) Ponesimod, a selective S1PR1 agonist, induces sequestration of lymphocytes into lymph nodes and decreases peripheral lymphocyte counts and tracking of lymphocytes to peripheral tissues. H) Namilumab has not shown efficacy in psoriasis. J) PDE4 inhibitors act on lymphocytes. K) Among RORγt, just ABVV-157 and AUR-101 have shown efficacy in psoriasis. L) KD025, a ROCK2 inhibitor, reduces IL-17 secretion in Th17 cells.
